# RNA binding motif protein, X-linked-like
KEGG ortholog K28612
Symbol: RBMXL

Functional classification:
* KEGG Orthology (KO) > Brite Hierarchies > Protein families: genetic information processing > Spliceosome
* Spliceosome > Other splicing related proteins > Spliceosome associated proteins (SAPs) > RNA binding proteins (RBPs)

Genes in model organisms:
* Homo sapiens (human): RBMXL3, RBMXL2
* Mus musculus (house mouse): Rbmxl2
* Rattus norvegicus (rat): Rbmxl2

References:
* Prieto C et al. Transcriptional control of CBX5 by the RNA binding proteins RBMX and RBMXL1 maintains chromatin state in myeloid leukemia. Nat Cancer 2:741-757 (2021) doi:10.1038/s43018-021-00220-w
* Kanhoush R et al. Novel domains in the hnRNP G/RBMX protein with distinct roles in RNA binding and targeting nascent transcripts. Nucleus 1:109-22 (2010) doi:10.4161/nucl.1.1.10857
* Liu L et al. A primate-specific RNA-binding protein (RBMXL3) is involved in glucocorticoid regulation of human pulmonary surfactant protein B (SP-B) mRNA stability. Am J Physiol Lung Cell Mol Physiol 320:L942-L957 (2021) doi:10.1152/ajplung.00022.2020
